Caption: Proposed metabolic pathway for MEL production from castor oil. Chain-shortened hydroxy fatty acids from castor oil get esterified at C3′ of the mannose moiety by action of an acyltransferase.
Paper: Novel mannosylerythritol lipid biosurfactant structures from castor oil revealed by advanced structure analysis. Alexander Beck, et al. J Ind Microbiol Biotechnol. 2021 Aug;48(7-8):kuab042. PMC8788835, F1
Pathway figure: Novel mannosylerythritol lipid biosurfactant structures from castor oil revealed by advanced structure analysis
